SynGO synapse annotation of Stxbp5
GO-CAM causal activity model. Organism: Mus musculus.
Rationale: In this report, Geerts et al study the dynamic distribution of tomosyn-1 in mouse hippocampal neurons. By applying immunoelectron microscopy, immunocytochemistry and live imaging, the authors show localization of tomosyn-1 to dense core vesicles in EM images and indirectly by co-labelling with the DCV marker chromogranin B (Fig 2, 4). Furthermore, time-lapse images and coresponding kymographs supports these findings by showing co-migration tomosyn with neuropeptide Y, a DCV marker (Fig. 5).. Experimental description: Neuronal cultures Animals were housed, bred and experimentally used according to Institutional guidelines and Dutch and U.S. governmental laws with prior approval from the institutional animal research ethics committee ("Dierexperimentencommissie Vrije Universiteit/VU medisch centrum"; approval number FGA11-03), ensuring minimum discomfort of animals. All procedures were approved by the C57BL/6 wild type mice were obtained from Harlan (Horst, The Netherlands). Tom-1KO/KO and Syt-1KO/KO mice were described [22,34]. E18 stage embryos were obtained by Caesarean section of pregnant females from timed matings. H 5/2/2018 Pim - Overexpressed Tomosyn-1 (syntaxin-binding protein 5) is of mouse species: "An EYFP-tag was fused to the N-terminus of mouse tomosyn-m1 (Genbank accession number NP_001074813.2) ..."

Annotated activities:
1. activity of Stxbp5 [cell-based assay, electron microscopy, immunodetection assay, over expression analysis, wide-field fluorescence microscopy: PMID 28746398]
   occurs in: extrinsic component of neuronal dense core vesicle membrane (part of hippocampal formation) [PMID 28746398]

Gene products: Stxbp5